MNXR120336: aminoglycoside 2''-phosphotransferase

Reaction: arbekacin (MNXM102801) + GTP (MNXM1103553) + 4 H(+) (MNXM1) = GDP (MNXM1103285) + arbekacin 2''-phosphate (MNXM148947)
Mass and charge balanced.
EC numbers: 2.7.1.190 (aminoglycoside 2''-phosphotransferase)

The same reaction in each source database:
- MetaCyc RXN-16734: GTP + arbekacin => arbekacin 2''-phosphate + GDP + H+
- ModelSEED rxn41523: GTP + arbekacin = GDP + H+ + arbekacin 2''-phosphate
